1-acyl-2-(5Z,8Z,11Z,14Z)-eicosatetraenoyl-sn-glycero-3-phosphoethanolamine + H2O = 2-(5Z,8Z,11Z,14Z)-eicosatetraenoyl-sn-glycero-3-phosphoethanolamine + a fatty acid + H(+)
Rhea reaction RHEA:74251

Left side:
- 1-acyl-2-(5Z,8Z,11Z,14Z)-eicosatetraenoyl-sn-glycero-3-phosphoethanolamine [1-acyl-2-arachidonoyl-sn-glycero-3-phosphoethanolamine zwitterion]: CHEBI:75067; formula C26H43NO8PR, charge 0; SMILES *C(=O)OC[C@H](COP(=O)([O-])OCC[NH3+])OC(=O)CCC/C=C\C/C=C\C/C=C\C/C=C\CCCCC
- H2O [water]: CHEBI:15377; formula H2O, charge 0; SMILES O
Right side:
- 2-(5Z,8Z,11Z,14Z)-eicosatetraenoyl-sn-glycero-3-phosphoethanolamine [2-arachidonoyl-sn-glycero-3-phosphoethanolamine zwitterion]: CHEBI:76091; formula C25H44NO7P, charge 0; SMILES CCCCC/C=C\C/C=C\C/C=C\C/C=C\CCCC(=O)O[C@H](CO)COP(=O)([O-])OCC[NH3+]
- a fatty acid [fatty acid anion]: CHEBI:28868; formula CO2R, charge -1; SMILES *C(=O)[O-]
- H(+) [hydron]: CHEBI:15378; formula H, charge 1; SMILES [H+]
Reaction SMILES (left to right): *C(=O)OC[C@H](COP(=O)([O-])OCC[NH3+])OC(=O)CCC/C=C\C/C=C\C/C=C\C/C=C\CCCCC.[H]O[H]>>CCCCC/C=C\C/C=C\C/C=C\C/C=C\CCCC(=O)O[C@H](CO)COP(=O)([O-])OCC[NH3+].*C(=O)[O-].[H+]
Status: approved, chemically balanced.
Gene Ontology function: GO:0008970 glycerophospholipid phospholipase A1 activity
Specific form of: a 1,2-diacyl-sn-glycero-3-phosphoethanolamine + H2O = a 2-acyl-sn-glycero-3-phosphoethanolamine + a fatty acid + H(+) (RHEA:44408)

Enzymes curated in Swiss-Prot (3 proteins, 3 organisms):
- Homo sapiens (Human): DDHD1, Phospholipase DDHD1 (Q8NEL9; physiological direction left-to-right; experimental; PMID:20359546)
- Bos taurus (Bovine): DDHD1, Phospholipase DDHD1 (O46606; physiological direction left-to-right; by similarity)
- Mus musculus (Mouse): Ddhd1, Phospholipase DDHD1 (Q80YA3; physiological direction left-to-right; by similarity)

Literature: PMID:20359546
